3 reactions in ModelSEED biochemistry, ordered through shared intermediates.

1. (2E,6E)-farnesyl-diphosphate diphosphate-lyase [(E)-beta-farnesene-forming] (rxn14215): Farnesyldiphosphate => PPi + beta-Farnesene. EC 4.2.3.47
2. (2E,6E)-farnesyl-diphosphate lyase [(3E,6E)-alpha-farnesene-forming] (rxn14294): Farnesyldiphosphate => PPi + alpha-Farnesene. EC 4.2.3.46
3. RXN-8931.c (rxn25240): Farnesyldiphosphate => PPi + (Z,E)-alpha-farnesene

Name of this MetaCyc pathway: farnesene biosynthesis
Classes: Sesquiterpenoid Biosynthesis; Generation of Precursor Metabolite and Energy; Terpenoid Biosynthesis; Secondary Metabolite Biosynthesis